5-hydroxydecanoic acid
Rattus norvegicus, Comparative Toxicogenomics Database, MeSH C052853

Interactions in context:
- 5-hydroxydecanoic acid inhibits the reaction [Diazoxide results in decreased localization of AIFM1 protein] (PMID 21256120)
- 5-hydroxydecanoic acid inhibits the reaction [Diazoxide results in increased phosphorylation of AKT1 protein] (PMID 21256120)
- 5-hydroxydecanoic acid inhibits the reaction [Diazoxide results in decreased activity of CASP3 protein] (PMID 21256120)
- 5-hydroxydecanoic acid inhibits the reaction [Diazoxide results in decreased secretion of CYCS protein] (PMID 21256120)
- 5-hydroxydecanoic acid inhibits the reaction [Diazoxide inhibits the reaction [Rotenone results in increased activity of NOS2 protein]] (PMID 15795934, 15927086)
- 5-hydroxydecanoic acid inhibits the reaction [Diazoxide inhibits the reaction [Rotenone results in increased expression of NOS2 mRNA]] (PMID 15795934, 15927086)
- 5-hydroxydecanoic acid inhibits the reaction [N-(1-methylethyl)-1,1,2-trimethylpropylamine inhibits the reaction [Rotenone results in increased activity of NOS2 protein]] (PMID 15795934, 15927086)
- 5-hydroxydecanoic acid inhibits the reaction [N-(1-methylethyl)-1,1,2-trimethylpropylamine inhibits the reaction [Rotenone results in increased expression of NOS2 mRNA]] (PMID 15795934, 15927086)
- 5-hydroxydecanoic acid inhibits the reaction [Isoflurane results in decreased expression of and results in decreased activity of SOD2 protein] (PMID 17693941)
- 5-hydroxydecanoic acid inhibits the reaction [Diazoxide inhibits the reaction [1-Methyl-4-phenylpyridinium results in increased secretion of TNF protein]] (PMID 18700057)
- 5-hydroxydecanoic acid inhibits the reaction [Diazoxide inhibits the reaction [Rotenone results in increased expression of TNF protein]] (PMID 19012619)
- 5-hydroxydecanoic acid inhibits the reaction [N-(1-methylethyl)-1,1,2-trimethylpropylamine inhibits the reaction [1-Methyl-4-phenylpyridinium results in increased secretion of TNF protein]] (PMID 18700057)
- 5-hydroxydecanoic acid inhibits the reaction [N-(1-methylethyl)-1,1,2-trimethylpropylamine inhibits the reaction [Rotenone results in increased expression of TNF protein]] (PMID 17356569)
- 5-hydroxydecanoic acid inhibits the reaction [Pinacidil inhibits the reaction [Rotenone results in increased expression of TNF protein]] (PMID 19012619)

Effects on cell and tissue processes:
- 5-hydroxydecanoic acid inhibits the reaction [Diazoxide inhibits the reaction [Hydrogen Peroxide results in increased apoptotic process]], in Myocytes, Cardiac, Cells, Cultured (PMID 12623783)
- 5-hydroxydecanoic acid inhibits the reaction [Minoxidil results in decreased apoptotic process], in Myocytes, Cardiac, Cells, Cultured (PMID 15167272)
- 5-hydroxydecanoic acid inhibits the reaction [Diazoxide inhibits the reaction [1-Methyl-4-phenylpyridinium results in increased astrocyte activation]], in Mesencephalon, Cells, Cultured (PMID 18700057)
- 5-hydroxydecanoic acid inhibits the reaction [N-(1-methylethyl)-1,1,2-trimethylpropylamine inhibits the reaction [1-Methyl-4-phenylpyridinium results in increased astrocyte activation]], in Mesencephalon, Cells, Cultured (PMID 18700057)
- 5-hydroxydecanoic acid inhibits the reaction [11,12-epoxy-5,8,14-eicosatrienoic acid inhibits the reaction [Amiodarone results in increased negative regulation of mitochondrial membrane potential]], in Myocytes, Cardiac, Cell Line, Mitochondria (PMID 29385569)
- 5-hydroxydecanoic acid inhibits the reaction [11,12-epoxy-5,8,14-eicosatrienoic acid inhibits the reaction [desethylamiodarone results in increased negative regulation of mitochondrial membrane potential]], in Myocytes, Cardiac, Cell Line, Mitochondria (PMID 29385569)
- 5-hydroxydecanoic acid inhibits the reaction [11,12-epoxy-5,8,14-eicosatrienoic acid inhibits the reaction [Dronedarone results in increased negative regulation of mitochondrial membrane potential]], in Myocytes, Cardiac, Cell Line, Mitochondria (PMID 29385569)
- 5-hydroxydecanoic acid inhibits the reaction [11,12-epoxy-5,8,14-eicosatrienoic acid inhibits the reaction [N-desbutyldronedarone results in increased negative regulation of mitochondrial membrane potential]], in Myocytes, Cardiac, Cell Line, Mitochondria (PMID 29385569)
- 5-hydroxydecanoic acid inhibits the reaction [14,15-epoxy-5,8,11-eicosatrienoic acid inhibits the reaction [Amiodarone results in increased negative regulation of mitochondrial membrane potential]], in Myocytes, Cardiac, Cell Line, Mitochondria (PMID 29385569)
- 5-hydroxydecanoic acid inhibits the reaction [14,15-epoxy-5,8,11-eicosatrienoic acid inhibits the reaction [desethylamiodarone results in increased negative regulation of mitochondrial membrane potential]], in Myocytes, Cardiac, Cell Line, Mitochondria (PMID 29385569)
- 5-hydroxydecanoic acid inhibits the reaction [14,15-epoxy-5,8,11-eicosatrienoic acid inhibits the reaction [Dronedarone results in increased negative regulation of mitochondrial membrane potential]], in Myocytes, Cardiac, Cell Line, Mitochondria (PMID 29385569)
- 5-hydroxydecanoic acid inhibits the reaction [14,15-epoxy-5,8,11-eicosatrienoic acid inhibits the reaction [N-desbutyldronedarone results in increased negative regulation of mitochondrial membrane potential]], in Myocytes, Cardiac, Cell Line, Mitochondria (PMID 29385569)
- 5-hydroxydecanoic acid inhibits the reaction [Diazoxide inhibits the reaction [Hydrogen Peroxide affects regulation of mitochondrial membrane potential]], in Myocytes, Cardiac, Cells, Cultured (PMID 12623783)
